EC 1.14.18.1: tyrosinase (BRENDA) (part 6 of 21)
Reaction: 2 L-dopa + O2 = 2 dopaquinone + 2 H2O

Saiedian, S.; Keyhani, E.; Keyhani, J. Polyphenol oxidase activity in dormant saffron (Crocus sativus L.) corm (2007), Acta Physiol. Plant., 29, 463-471.
Organisms: Crocus sativus
Substrates and products: 4-methylcatechol + 1/2 O2 -> 4-methyl-1,2-benzoquinone + H2O; catechol + 1/2 O2 -> 1,2-benzoquinone + H2O; L-dopa + 1/2 O2 -> L-dopaquinone + H2O; no activity is detectable with L-tyrosine, tyramine or phenol as substrate; p-cresol + O2 + AH2 -> 4-methylcatechol + H2O + A; pyrogallol + 1/2 O2 -> ?
Inhibitors (-): kojic acid
IC50: 0.22 mM for kojic acid (with catechol as substrate, competitive inhibition); 0.35 mM for kojic acid (with pyrogallol as substrate, mixed inhibition); 0.5 mM for kojic acid (with p-cresol as substrate, uncompetitive inhibition); 0.7 mM for kojic acid (with L-dopa as substrate, noncompetitive inhibition)
KM: 0.3 mM for pyrogallol (detected in dormant saffron corms); 2-3 mM for catechol (detected in dormant saffron corms); 4.2 mM for L-Dopa (detected in dormant saffron corms); 130 mM for p-Cresol (detected in dormant saffron corms)
Specific activity: 27 µmol/min/mg (L-dopa, detected in dormant saffron corms); 45 µmol/min/mg (pyrogallol, detected in dormant saffron corms); 600 µmol/min/mg (p-cresol, detected in dormant saffron corms); 900 µmol/min/mg (catechol, detected in dormant saffron corms)
Molecular weight: 39000 Da (dormant saffron corm extracts are submitted to non-denaturing polyacrylamide gel electrophoresis, staining for PPO activity revealed three distinct bands 39000, 60000, 15000 Da); 60000 Da (dormant saffron corm extracts are submitted to non-denaturing polyacrylamide gel electrophoresis, staining for PPO activity revealed three distinct bands 39000, 60000, 15000 Da); 150000 Da (dormant saffron corm extracts are submitted to non-denaturing polyacrylamide gel electrophoresis, staining for PPO activity revealed three distinct bands 39000, 60000, 15000 Da)
pH optimum: 4.5 (two pH optima, respectively at 4.5 and 6.7, are observed with all substrates and a third one, at 8.5, is found with L-dopa and p-cresol); 6.7 (two pH optima, respectively at 4.5 and 6.7, are observed with all substrates and a third one, at 8.5, is found with L-dopa and p-cresol); 8.5 (two pH optima, respectively at 4.5 and 6.7, are observed with all substrates and a third one, at 8.5, is found with L-dopa and p-cresol)
Temperature range: 22-25 °C (assays are conducted at room tempertature)
Purification: partial purification of PPO from dormant saffron corms is carried out by ammonium sulfate fractionation (between 30 and 80% ammonium sulfate) followed by dialysis against phosphate buffer 0.1 M, pH 7.00, 0.02% PMSF, then chromatography through CM-Sephadex C-25 equilibrated with the same buffer
Names used: monophenol, o-diphenol:O2 oxidoreductase; polyphenol oxidase (EC1.14.18.1, EC1.10.3.1); PPO

Bu, J.; Ma, P.C.; Chen, Z.Q.; Zhou, W.Q.; Fu, Y.J.; Li, L.J.; Li, C.R. Inhibition of MITF and tyrosinase by paeonol-stimulated JNK/SAPK to reduction of phosphorylated CREB (2008), Am. J. Chin. Med., 36, 245-263.
Organisms: Mus musculus
Substrates and products: L-dopa + 1/2 O2 -> L-dopaquinone + H2O
Inhibitors (-): paeonol (effects of paeonol on cell growth of B16F10 melanoma cells are shown. The effect of a high dose of paeonol (200 microM) is better than that of 2 microM hydroquinone (HQ), which acts as a positive agent. Paeonol down-regulates tyrosinase expression at mRNA and protein level. And paeonol inhibits MITF mRNA expression in B16F10 melanoma cells und the phosphorylation of CREB)
Source tissue: B16-F10 cell (B16F10 melanoma cell)
Names used: tyrosinase

Tembe, S.; Kubal, B.S.; Karve, M.; DSouza, S.F. Glutaraldehyde activated eggshell membrane for immobilization of tyrosinase from Amorphophallus companulatus: application in construction of electrochemical biosensor for dopamine (2008), Anal. Chim. Acta, 612, 212-217.
Organisms: Amorphophallus paeoniifolius var. campanulatus
Substrates and products: dopamine + 1/2 O2 -> dopamine quinone + H2O
KM: 0.2 mM for dopamine (soluble enzyme); 0.67 mM for dopamine (using tyrosinase immobilized on eggshell membrane. Km is 0.67 mM and Vmax 0.08 mM min-1. Increase in Km (compared to soluble enzyme for which Km is 0.20 mM) indicate that the affinity of enzyme for substrate has decreased to some extent after immobilization, which may be due to glutaraldehyde treatment)
pH range: 5-6.5 (studies on effect of pH show retention of more than 90% activity over a pH range 5.0-6.5)
Temperature range: 20-45 °C (membrane bound enzyme exhibits consistent activity in the temperature range 20-45°C)
Storage: Shelf life of immobilized tyrosinase system is found to be more than 6 months when stored in phosphate buffer at 4°C. Immobilization on preactivated eggshell membrane followed by enzyme adsorption is a simple and a fast procedure to prepare stable immobilized tyrosinase.
Names used: polyphenol oxidase (a binuclear copper containing metalloprotein); tyrosinase

Sutay Kocabas, D.; Bakir, U.; Phillips, S.E.; McPherson, M.J.; Ogel, Z.B. Purification, characterization, and identification of a novel bifunctional catalase-phenol oxidase from Scytalidium thermophilum (2008), Appl. Microbiol. Biotechnol., 79, 407-415.
Organisms: Mycothermus thermophilus
Protein: type culture Humicola insolens, ATCC 16454
Substrates and products: 2 catechol + O2 -> 2 1,2-benzoquinone + 2 H2O (the highest oxidase activity is observed against catechol); caffeic acid + O2 -> caffeoyl quinone + H2O (50% activity compared to catechol); L-Dopa + O2 -> L-dopaquinone + H2O (30% activity compared to catechol); no activity is detected against L-tyrosine and common laccase substrates such as 2,2'-azino-bis(3-ethylbenzthiazoline-6-sulfonic acid) and syringaldazine with the exception of weak activity with p-hydroquinone; p-hydroquinone + O2 -> ? (2% activity compared to catechol)
Cofactors: heme (the enzyme contains heme)
Inhibitors (-): p-coumaric acid (14% residual activity at 0.5 M); Salicylhydroxamic acid (36% residual activity at 0.5 M)
Subunits: homotetramer (4 * 80000)
Molecular weight: 80000 Da (4 * 80000); 320000 Da (SDS-PAGE)
pH optimum: 7
pH range: 5-9 (some ca. 80% of catalase activity is retained between pH 6 and 8, while 80% of phenol oxidase activity is retained between pH 7 and 8 with only ca. 25% activity at pH 6 and ca. 50% at pH 8, retains ca. 80% of the initial activity across the pH range after 24 h incubation)
Temperature optimum: 60 °C
pI: 5
pH stability: 5.5-9 (most stable at pH 7.0, more than 90% of the initial activity remains after 24 h incubation at pH 7, catalase retains more than 60% of its activity at low (pH 5.5) and high (pH 9) values)
Thermal stability: 30-75 °C (relative activity is greater than 70% between 30°C and 75°C for catalase activity, no decrease in activity is observed at 50°C for 2 h, CATPO retains 80% and 45% of its original catalase activity at 60 and 70°C, respectively. Catalase activity is essentially lost after 2 h incubation at 80°C, and at this temperature catalase activity is rapidly reduced with only 30% remaining after 30 min.)
Purification: HiPrep 16/60 Q XL column chromatography and Sephacryl S-100 gel filtration
Names used: catalase-phenol oxidase (bifunctional enzyme); CATPO

Bubacco, L.; Spinazze, R.; della Longa, S.; Benfatto, M. X-ray absorption analysis of the active site of Streptomyces antibioticus tyrosinase upon binding of transition state analogue inhibitors (2007), Arch. Biochem. Biophys., 465, 320-327.
Organisms: Streptomyces antibioticus
Substrates and products: L-3,4-dihydroxyphenylalanine + 1/2 O2 -> L-dopaquinone + H2O; L-3,4-dihydroxyphenylalanine + 1/2 O2 -> L-dopachrome + H2O
Metals and ions: copper (first presention of a complete quantitative analysis of the XANES part of the XAS spectrum of a binuclear copper site)
Inhibitors (-): kojic acid (competitive inhibitor and transition state analogue)
pH optimum: 6.8 (assay at)
Names used: tyrosinase (binuclear copper enzyme)

Campello, S.; Beltramini, M.; Giordano, G.; Di Muro, P.; Marino, S.M.; Bubacco, L. Role of the tertiary structure in the diphenol oxidase activity of Octopus vulgaris hemocyanin (2008), Arch. Biochem. Biophys., 471, 159-167.
Organisms: Octopus vulgaris
Substrates and products: L-tyrosine + L-dopa + O2 -> L-dopa + dopaquinone + H2O; o-diphenol + O2 low activity; products: o-quinone + H2O
Metals and ions: Ca2+ hemocyanin is stabilized by the presence of Ca2+ ions in solution
Activators (+): an increase, up to three orders of magnitude, of tyrosinase-like activity is observed when the cleaved Odd-like (cleavage site between the alpha and beta domains of the functional unit homologous to Odd, in the Octopus dofleini sequence) is incubated with L-DOPA in the presence of trifluoroethanol or hexafluoroisopropanol
Names used: tyrosinase

Xiao, L.; Matsubayashi, K.; Miwa, N. Inhibitory effect of the water-soluble polymer-wrapped derivative of fullerene on UVA-induced melanogenesis via downregulation of tyrosinase expression in human melanocytes and skin tissues (2007), Arch. Dermatol. Res., 299, 245-257.
Organisms: Homo sapiens
Activators (+): UVA induced oxidative stress is considered to promote melanogenesis and serious skin damage. UVA-induced reactive oxygen species (ROS), ROS causes tyrosinase gene transcription
Inhibitors (-): arbutin (as compared with two major effective cosmetic additives, arbutin and L-ascorbic acid, the polyvinylpyrrolidone (PVP)-wrapped fullerene derivative (Radical Sponge) shows the more marked depigmenting effect in human melanocytes or melanoma cells); L-ascorbic acid (as compared with two major effective cosmetic additives, arbutin and L-ascorbic acid, the polyvinylpyrrolidone (PVP)-wrapped fullerene derivative (Radical Sponge) shows the more marked depigmenting effect in human melanocytes or melanoma cells); polyvinylpyrrolidone (PVP)-wrapped fullerene derivative (inhibitory effect of the water-soluble polymer-wrapped derivative of fullerene, named Radical Sponge. As compared with two major effective cosmetic additives, arbutin and L-ascorbic acid, the polyvinylpyrrolidone (PVP)-wrapped fullerene derivative (Radical Sponge) shows the more marked depigmenting effect in human melanocytes or melanoma cells)
Source tissue: HMV-II cell (human melanoma cell); NHEM cell (human normal epidermis melanocytes); skin (human fresh skin tissues from volunteers)
Application: pharmacology (results indicate that the polyvinylpyrrolidone (PVP)-wrapped fullerene derivative (Radical Sponge) could be expected for its wide-ranged application as a whitening cosmetic material)
Names used: tyrosinase

Munoz-Munoz, J.L.; Garcia-Molina, F.; Garcia-Ruiz, P.A.; Molina-Alarcon, M.; Tudela, J.; Garcia-Canovas, F.; Rodriguez-Lopez, J.N. Phenolic substrates and suicide inactivation of tyrosinase: kinetics and mechanism (2008), Biochem. J., 416, 431-440.
Organisms: Agaricus bisporus
Substrates and products: 3,4-dihydroxyphenylacetic acid + 1/2 O2 -> (3,4-dioxocyclohexa-1,5-dien-1-yl)acetic acid + H2O (DHPAA); 3,4-dihydroxyphenylpropionic acid + 1/2 O2 -> 3-(3,4-dioxocyclohexa-1,5-dien-1-yl)propanoic acid + H2O (DHPPA); 4-chlorocatechol + 1/2 O2 -> 4-chlorocyclohexa-3,5-diene-1,2-dione + H2O; 4-ethylcatechol + 1/2 O2 -> 4-ethylcyclohexa-3,5-diene-1,2-dione + H2O; 4-methylcatechol + 1/2 O2 -> 4-methyl-1,2-benzoquinone + H2O; 4-nitrocatechol + 1/2 O2 -> 4-nitrocyclohexa-3,5-diene-1,2-dione + H2O; 4-tert-butylcatechol + 1/2 O2 -> 4-tert-butylcyclohexa-3,5-diene-1,2-dione + H2O; catechol + 1/2 O2 -> 1,2-benzoquinone + H2O (pyrogallol and catechol are best substrates for catalysis and inactivation); gallic acid + 1/2 O2 -> 5-hydroxy-3,4-dioxocyclohexa-1,5-diene-1-carboxylic acid + H2O; methyl gallate + O2 -> methyl 5-hydroxy-3,4-dioxocyclohexa-1,5-diene-1-carboxylate + H2O; protocatechuic acid + 1/2 O2 -> 3,4-dioxocyclohexa-1,5-diene-1-carboxylic acid + H2O; protocatechuic aldehyde + 1/2 O2 -> 3,4-dioxocyclohexa-1,5-diene-1-carbaldehyde + H2O; pyrogallol + 1/2 O2 -> ? (pyrogallol and catechol are best substrates for catalysis and inactivation)
Metals and ions: copper
Inhibitors (-): suicide inactivation of tyrosinase acting on o-diphenols. A kinetic study of the suicide inactivation of tyrosinase during its action on a variety of substrates is described, and a mechanism is proposed to explain the experimental kinetic results and to throw light on the suicide inactivation step of mushroom tyrosinase
KM: 0.07 mM for protocatechuic acid; 0.1 mM for 4-methylcatechol; 0.1 mM for 4-nitrocatechol; 0.12 mM for methyl gallate; 0.15 mM for Protocatechuic aldehyde; 0.16 mM for catechol; 0.17 mM for 4-Ethylcatechol; 0.18 mM for gallic acid; 0.6 mM for 4-Chlorocatechol; 0.7 mM for 3,4-Dihydroxyphenylpropionic acid; 1.3 mM for 3,4-dihydroxyphenylacetic acid; 1.45 mM for 4-tert-butylcatechol; 1.96 mM for pyrogallol
kcat: 0.9 s-1 for 4-nitrocatechol; 1.5 s-1 for Protocatechuic aldehyde; 8.1 s-1 for protocatechuic acid; 28.2 s-1 for gallic acid; 80.2 s-1 for methyl gallate; 433.1 s-1 for 3,4-dihydroxyphenylacetic acid; 607.2 s-1 for 3,4-Dihydroxyphenylpropionic acid; 640.1 s-1 for 4-tert-butylcatechol; 802.3 s-1 for 4-Ethylcatechol; 842.1 s-1 for 4-methylcatechol; 859.2 s-1 for 4-Chlorocatechol; 874.1 s-1 for catechol; 1280 s-1 for pyrogallol
Specific activity: 8300 µmol/min/mg (mushroom tyrosinase 8300 U/mg)
Source tissue: commercial preparation
pH optimum: 7 (assay at)
Temperature optimum: 25 °C (assay at)
Application: pharmacology (study of suicide inactivation and irreversible inhibition is important in the functional design of synthetic inactivators for therapeutic applications)
Names used: o-diphenol: oxidoreductase; polyphenol oxidase; tyrosinase

Liu, S.H.; Pan, I.H.; Chu, I.M. Inhibitory effect of p-hydroxybenzyl alcohol on tyrosinase activity and melanogenesis (2007), Biol. Pharm. Bull., 30, 1135-1139.
Organisms: Agaricus bisporus, Mus musculus
Substrates and products: L-dopa + 1/2 O2 -> L-dopaquinone + H2O [Agaricus bisporus]; L-tyrosine + O2 + AH2 -> L-dopa + H2O + A [Agaricus bisporus]
Inhibitors (-): arbutin [Agaricus bisporus]; hydroquinone [Agaricus bisporus]; kojic acid [Agaricus bisporus]; p-hydroxybenzyl alcohol (4HBA, inhibitory effect on tyrosinase activity and melanogenesis. As the concentration of p-hydroxybenzyl alcohol increases, the enzyme activity rapidly decreases. Results indicate that the tyrosinase binds to the p-hydroxybenzyl alcohol and induces the enzyme conformation changes, and then causes total loss of the enzyme) [Agaricus bisporus]; p-hydroxybenzyl alcohol (p-hydroxybenzyl alcohol, inhibitory effect on tyrosinase activity and melanogenesis. p-hydroxybenzyl alcohol exhibits an inhibitory effect on melanogenesis in mouse melanocytes at noncytotoxic concentrations. The results indicate that no significant difference is observed in tyrosinase gene expression between the p-hydroxybenzyl alcohol-treated and non-treated cells. Thus, it is concluded that no repression of tyrosinase gene is induced by p-hydroxybenzyl alcohol) [Mus musculus]
IC50: 0.0916 mM for hydroquinone [Agaricus bisporus]; 0.3292 mM for arbutin [Agaricus bisporus]; 0.3506 mM for p-hydroxybenzyl alcohol [Agaricus bisporus]; 0.3881 mM for kojic acid [Agaricus bisporus]
Specific activity: mushroom tyrosinase solution 40.0 units/ml [Agaricus bisporus]
Source tissue: B-16 cell [Mus musculus]; commercial preparation [Agaricus bisporus]
pH optimum: 6.8 (assay at) [Mus musculus, Agaricus bisporus]
Application: pharmacology (results of low cytotoxicity, high inhibition of melanin synthesis and lack of effect on gene expression suggest that p-hydroxybenzyl alcohol can be a potential agent for skin lightening to be used in cosmetic products) [Mus musculus]
Names used: monophenol monooxygenase [Mus musculus, Agaricus bisporus]; tyrosinase [Mus musculus, Agaricus bisporus]

Miyazawa, M.; Tamura, N. Inhibitory compound of tyrosinase activity from the sprout of Polygonum hydropiper L. (Benitade) (2007), Biol. Pharm. Bull., 30, 595-597.
Organisms: Agaricus bisporus
Substrates and products: L-tyrosine + O2 + AH2 -> L-dopa + H2O + A
Inhibitors (-): (2R,3R)-taxifolin (isolated from the sprout of Polygonum hydropiper L. (Benitade), inhibited 70% of tyrosinase activity at a concentration of 0.50 mM); 3,7,3',4'-taxifolin tetraacetate (assayed together with (2R,3R)-taxifolin); 5,7,3',4'-taxifolin teramethyl ether (assayed together with (2R,3R)-taxifolin); arbutin; kojic acid
IC50: 0.24 mM for (2R,3R)-taxifolin
Application: pharmacology ((2R,3R)-taxifolin isolated from Benitade may possibly be a of new tyrosinase inhibitor alternative to cosmetic agents such as arbutin and kojic)
Names used: phenol oxidase; tyrosinase

Hyun, S.K.; Lee, W.H.; Jeong, d.a..M.; Kim, Y.; Choi, J.S. Inhibitory effects of kurarinol, kuraridinol, and trifolirhizin from Sophora flavescens on tyrosinase and melanin synthesis (2008), Biol. Pharm. Bull., 31, 154-158.
Organisms: Agaricus bisporus
Substrates and products: L-tyrosine + O2 + AH2 -> L-dopa + H2O + A
Inhibitors (-): kojic acid (inhibitory effects with kojic acid); kuraridinol (prenylated flavonoid from Sophora flavescens, isolated from the EtOAc fraction, inhibitory effects on tyrosinase and melanin synthesis. Inhibitory activity 20times more potent than that of the positive control, kojic acid. Kuraridinol is a chalcone compound belonging to the prenylated flavonoids); kurarinol (prenylated flavonoid from Sophora flavescens, isolated from the EtOAc fraction, inhibitory effects on tyrosinase and melanin synthesis. Kurarinol is a prenylated flavanone and an effective inhibitor of alpha-glucosidase, beta-amylase, and cGMP phosphodiesterase-5, and also inhibits diacylglycerol acyltransferase activity); compounds from Sophora flavescens are further tested for their inhibitory effects on melanogenesis in B16 melanoma cells. MeOH extract fraction, CH2Cl2 fraction, EtOAc fraction and, n-BuOH fraction from Sophora flavescens inhibit L-tyrosine oxidation catalyzed by tyrosinase in concentration dependent manner. EtOAc fraction has more potent inhibitory activity than the other fractions; trifolirhizin (prenylated flavonoid from Sophora flavescens, isolated from the EtOAc fraction, inhibitory effects on tyrosinase and melanin synthesis)
Ki: 0.00039 mM for kuraridinol (noncompetitive inhibition); 0.014 mM for kurarinol (noncompetitive inhibition)
IC50: 0.88 mM for kuraridinol (potent tyrosinase inhibitory activity); 8.6 mM for kurarinol (potent tyrosinase inhibitory activity); 506.8 mM for trifolirhizin (moderate inhibitory activity)
KM: 2.4 mM for L-tyrosine (in the presence of kuraridinol); 2.9 mM for L-tyrosine (in the presence of kurarinol)
Specific activity: for tyrosinase inhibitory activity assay mushroom tyrosinase (1000 U/ml) used
Source tissue: commercial preparation
pH optimum: 6.5 (assay at)
Application: pharmacology (kurarinol, kuraridinol, and trifolirhizin are candidates as skin-whitening agents)
Names used: polyphenol oxidase; PPO; tyrosinase

Tsuchiya, T.; Yamada, K.; Minoura, K.; Miyamoto, K.; Usami, Y.; Kobayashi, T.; Hamada-Sato, N.; Imada, C.; Tsujibo, H. Purification and determination of the chemical structure of the tyrosinase inhibitor produced by Trichoderma viride strain H1-7 from a marine environment (2008), Biol. Pharm. Bull., 31, 1618-1620.
Organisms: Agaricus bisporus
Substrates and products: L-tyrosine + O2 + AH2 -> L-dopa + H2O + A
Inhibitors (-): 5-ethenyl-5-hydroxy-3-isocyanocyclopent-2-en-1-one (inhibitor produced by Trichoderma viride strain H1-7 from a marine environment. Competitive inhibition)
KM: 1.4 mM for L-tyrosine (Vmax (DELTAOD415 nm/min) is 0.015); 2.5 mM for L-tyrosine (In the presence of inhibitor diluted to 1/4 of its original concentration, the tyrosinase activity had the same Vmax value of 0.015); 4.1 mM for L-tyrosine (In the presence of inhibitor diluted to 1/8 of its original concentration, the tyrosinase activity had the same Vmax value of 0.015)
Specific activity: assay of tyrosinase inhibitory activity with 1000 U/ml mushroom tyrosinase
Source tissue: commercial preparation
Names used: tyrosinase

Karioti, A.; Protopappa, A.; Megoulas, N.; Skaltsa, H. Identification of tyrosinase inhibitors from Marrubium velutinum and Marrubium cylleneum (2007), Bioorg. Med. Chem., 15, 2708-2714.
Organisms: Agaricus bisporus
Substrates and products: L-dopa + 1/2 O2 -> L-dopaquinone + H2O
Metals and ions: copper (copper containing enzyme. Bathochromic shift of selected phenylethanoid glycosides (0.01 mM) in the presence of CuSO4 (0.05 mM))
Inhibitors (-): (7S, 8R, 8'R)-(-)-lariciresinol-4'-O-beta-D-glucopyranoside (tyrosinase inhibitors from Marrubium velutinum, lignan glucosides); (7S, 8R, 8'R)-(-)-lariciresinol-4,4'-O-bis-beta-D-glucopyranoside (tyrosinase inhibitors from Marrubium velutinum, lignan glucosides); (7S, 8R, 8'R)-(-)-lariciresinol-4-O-beta-D-glucopyranoside (tyrosinase inhibitors from Marrubium velutinum, lignan glucosides); 5,6,7,4'-tetramethylscutellarein (tyrosinase inhibitors from Marrubium velutinum, flavones/flavonols. Methoxylated flavones, like the methylethers of scutellarein, showed 10times lower inhibitory activity than kojic acid); 5,6,7,8,4'-pentahydroxyflavone (tyrosinase inhibitors from Marrubium cylleneum, flavones/flavonols); 5,7,4'-trimethylscutellarein (tyrosinase inhibitors from Marrubium velutinum, flavones/flavonols. Methoxylated flavones, like the methylethers of scutellarein, showed 10times lower inhibitory activity than kojic acid); 6'-glucosyl-martynoside (tyrosinase inhibitors from Marrubium velutinum, phenylethanoid glycosides. Bathochromic shift of 6'-glucosyl-martynoside in the presence of CuSO4 (0.05 mM)); 6-hydroxy-kaempferol-3-O-rutinoside (tyrosinase inhibitors from Marrubium velutinum, flavone/flavonol glucosides); acteoside (tyrosinase inhibitors from Marrubium velutinum, phenylethanoid glycosides. Bathochromic shift of acteoside in the presence of CuSO4 (0.05 mM)); alyssonoside (tyrosinase inhibitors from Marrubium velutinum, phenylethanoid glycosides); apigenin (tyrosinase inhibitors from Marrubium velutinum, flavones/flavonols); apigenin-7-O-(3'',6''-di-p-coumaroyl)-glucoside (tyrosinase inhibitors from Marrubium velutinum, flavone/flavonol acylated glucosides); apigenin-7-O-(6''-p-coumaroyl)-glucoside (tyrosinase inhibitors from Marrubium cylleneum, flavone/flavonol acylated glucosides); chlorogenic acid (tyrosinase inhibitors from Marrubium velutinum, phenolic acids); chrysoeriol (tyrosinase inhibitors from Marrubium velutinum, flavones/flavonols); chrysoeriol-7-O-(3'',6''-di-p-coumaroyl)-glucoside (tyrosinase inhibitors from Marrubium velutinum, flavone/flavonol acylated glucosides); cistanoside F (tyrosinase inhibitors from Marrubium velutinum, phenylethanoid glycosides. Comparing the activity of tetrasaccharides with cistanoside F); echinacoside (tyrosinase inhibitors from Marrubium velutinum, phenylethanoid glycosides. Bathochromic shift of echinacoside in the presence of CuSO4 (0.05 mM)); ferulic acid (tyrosinase inhibitors from Marrubium cylleneum, phenolic acids); forsythoside B (tyrosinase inhibitors from Marrubium velutinum, phenylethanoid glycosides. Bathochromic shift of for sythoside B in the presence of CuSO4 (0.05 mM)); isoferulate (tyrosinase inhibitors from Marrubium cylleneum, phenolic acids); isorhamnetin-3-O-(6''-OAc)-glucoside (tyrosinase inhibitors from Marrubium velutinum, flavone/flavonol acylated glucosides); isorhamnetin-3-O-glucoside (tyrosinase inhibitors from Marrubium velutinum, flavone/flavonol glucosides); isorhamnetin-3-O-rutinoside (tyrosinase inhibitors from Marrubium velutinum, flavone/flavonol glucosides); isorhamnetin-7-O-(6''-p-coumaroyl)-glucoside (tyrosinase inhibitors from Marrubium velutinum, flavone/flavonol acylated glucosides); kaempferol-3-O-(6''-p-coumaroyl)-glucoside (tyrosinase inhibitors from Marrubium velutinum and Marrubium cylleneum, flavone/flavonol acylated glucosides); kaempferol-3-O-glucoside (tyrosinase inhibitors from Marrubium cylleneum, flavone/flavonol glucosides); kojic acid (postive control); ladanein (tyrosinase inhibitors from Marrubium velutinum, flavones/flavonols. Methoxylated flavones, like the methylethers of scutellarein, showed 10times lower inhibitory activity than kojic acid); lamiophlomiside (tyrosinase inhibitors from Marrubium velutinum, phenylethanoid glycosides); lavandulifolioside (tyrosinase inhibitors from Marrubium velutinum, phenylethanoid glycosides. Bathochromic shift of lavandulifolioside in the presence of CuSO4 (0.05 mM))
Inhibitors (-): leucosceptoside A (tyrosinase inhibitors from Marrubium velutinum, phenylethanoid glycosides. Bathochromic shift of leucosceptoside A in the presence of CuSO4 (0.05 mM)); luteolin-7-O-glucoside (tyrosinase inhibitors from Marrubium cylleneum, flavone/flavonol glucosides); martynoside (tyrosinase inhibitors from Marrubium velutinum, phenylethanoid glycosides); flavonoids and phenylethanoid glycosides show moderate inhibitory activity against tyrosinase (almost 2-3times weaker than kojic acid). In general at lower concentrations activity descends as flavonols > flavones > acylated monoglycosides > monoglycosides > diglycosides; nikotiflorin (tyrosinase inhibitors from Marrubium velutinum, flavone/flavonol glucosides); p-coumaric acid (tyrosinase inhibitors from Marrubium cylleneum, phenolic acids); phaselic acid (tyrosinase inhibitors from Marrubium velutinum, phenolic acids); quercetin (tyrosinase inhibitors from Marrubium cylleneum, flavones/flavonols); quercetin-3-O-(6''-p-coumaroyl)-glucoside (tyrosinase inhibitors from Marrubium cylleneum, flavone/flavonol acylated glucosides); rutin (tyrosinase inhibitors from Marrubium velutinum, flavone/flavonol glucosides); stachydrine (tyrosinase inhibitors from Marrubium cylleneum, lignan glucosides); stachysoside D (tyrosinase inhibitors from Marrubium velutinum, phenylethanoid glycosides); tiliroside (tyrosinase inhibitors from Marrubium velutinum, flavone/flavonol acylated glucosides); velutinoside I (tyrosinase inhibitors from Marrubium velutinum, phenylethanoid glycosides); velutinoside II (tyrosinase inhibitors from Marrubium velutinum, phenylethanoid glycosides. Bathochromic shift of velutinoside II in the presence of CuSO4 (0.05 mM)); velutinoside III (tyrosinase inhibitors from Marrubium velutinum, phenylethanoid glycosides); velutinoside IV (tyrosinase inhibitors from Marrubium velutinum, phenylethanoid glycosides)
Source tissue: commercial preparation
Names used: polyphenol oxidase; PPO; tyrosinase

Liu, J.; Yi, W.; Wan, Y.; Ma, L.; Song, H. 1-(1-Arylethylidene)thiosemicarbazide derivatives: a new class of tyrosinase inhibitors (2008), Bioorg. Med. Chem., 16, 1096-1102.
Organisms: Agaricus bisporus
Substrates and products: L-dopa + 1/2 O2 -> L-dopaquinone + H2O
Metals and ions: copper (two copper ions in the active center of tyrosinase)
Inhibitors (-): 1-(1,4-diacetylphenyl)dithiosemicarbazide; 1-(1-(2,4,6-trihydroxyphenyl)ethylidene)thiosemicarbazide; 1-(1-(2,4-dihydroxyphenyl)ethylidene)thiosemicarbazide; 1-(1-(4-bromophenyl)ethylidene)thiosemicarbazide; 1-(1-(4-fluorophenyl)ethylidene)thiosemicarbazide; 1-(1-(4-hydroxyphenyl)ethylidene)thiosemicarbazide; 1-(1-(4-isopropylphenyl)ethylidene)thiosemicarbazide; 1-(1-(4-methoxyphenyl)ethylidene)thiosemicarbazide; 1-(1-(4-methoxyphenyl)propan-2-ylidene)thiosemicarbazide; 1-(1-(pyrazin-2-yl)ethylidene)thiosemicarbazide; 1-(1-(pyridin-3-yl)ethylidene)thiosemicarbazide; 1-(1-(thiophen-2-yl)ethylidene)thiosemicarbazide; 1-(1-p-tolylethylidene)thiosemicarbazide; 1-(1-phenylethylidene)thiosemicarbazide; 1-(2-hydroxy-1,2-diphenylethylidene)thiosemicarbazide; 1-(2-oxo-1,2-diphenylethylidene)thiosemicarbazide; 1-(4-(4-hydroxyphenyl)butan-2-ylidene)thiosemicarbazide; 1-(4-fluorophenyl)-ethanone; 1-(4-methoxyphenyl)-ethanone; 1-(thiophen-2-yl)-ethanone; 4-methoxycinnamic acid (tyrosinase inhibitory activity of 4-methoxycinnamic acid is ever reported, selected as comparing substance); acetophenone; arbutin (tyrosinase inhibitory activity of arbutin is ever reported, selected as comparing substance); kojic acid; the main active moiety interacting with the center of tyrosinase would be thiosemicarbazo group, the inhibitory activity is closely related with thiosemicarbazide moieties and the groups attached on the aromatic ring. The proposed structure of the formed complexes between tyrosinase and synthesized compounds is shown; Thiosemicarbazide; tropolone
IC50: 0.00011 mM for 1-(1-(4-methoxyphenyl)ethylidene)thiosemicarbazide; 0.00014 mM for 1-(1-(thiophen-2-yl)ethylidene)thiosemicarbazide; 0.00015 mM for 1-(1,4-diacetylphenyl)dithiosemicarbazide; 0.00017 mM for 1-(1-(4-fluorophenyl)ethylidene)thiosemicarbazide; 0.00027 mM for 1-(1-p-tolylethylidene)thiosemicarbazide; 0.00031 mM for 1-(1-(4-hydroxyphenyl)ethylidene)thiosemicarbazide; 0.00034 mM for 1-(1-phenylethylidene)thiosemicarbazide; 0.0004 mM for tropolone; 0.00042 mM for 1-(1-(4-methoxyphenyl)propan-2-ylidene)thiosemicarbazide; 0.00052 mM for 1-(1-(4-bromophenyl)ethylidene)thiosemicarbazide; 0.00054 mM for 1-(4-(4-hydroxyphenyl)butan-2-ylidene)thiosemicarbazide; 0.00058 mM for 1-(1-(2,4-dihydroxyphenyl)ethylidene)thiosemicarbazide; 0.00082 mM for 1-(1-(pyridin-3-yl)ethylidene)thiosemicarbazide; 0.00088 mM for 1-(1-(pyrazin-2-yl)ethylidene)thiosemicarbazide; 0.001 mM for 1-(1-(4-isopropylphenyl)ethylidene)thiosemicarbazide; 0.022 mM for 1-(1-(2,4,6-trihydroxyphenyl)ethylidene)thiosemicarbazide; 0.0555 mM for 1-(2-hydroxy-1,2-diphenylethylidene)thiosemicarbazide; 0.1 mM for 1-(2-oxo-1,2-diphenylethylidene)thiosemicarbazide; 0.15 mM for 1-(thiophen-2-yl)-ethanone; 0.41 mM for 4-methoxycinnamic acid; 0.85 mM for acetophenone; 0.99 mM for 1-(4-fluorophenyl)-ethanone; 2 mM for Thiosemicarbazide; 2 mM for 1-(4-methoxyphenyl)-ethanone; 10.4 mM for arbutin
Names used: monophenol oxygen oxidoreductase; o-diphenol oxygen oxidoreductase; polyphenol oxidase; PPO; tyrosinase

Criton, M.; Le Mellay-Hamon, V. Analogues of N-hydroxy-N-phenylthiourea and N-hydroxy-N-phenylurea as inhibitors of tyrosinase and melanin formation (2008), Bioorg. Med. Chem. Lett., 18, 3607-3610.
Organisms: Agaricus bisporus
Inhibitors (-): 1-(2,4-dimethoxyphenyl)-3-hydroxyurea; 1-(4-bromophenyl)-3-hydroxyurea; 1-(4-butoxyphenyl)-3-hydroxyurea; 1-hydroxy-1,3-dimethyl-3-phenylurea; 1-hydroxy-1-methyl-3-(4-nitrophenyl)urea; 1-hydroxy-1-methyl-3-phenylurea; 1-hydroxy-3-(4-hydroxyphenyl)urea; 1-hydroxy-3-(4-methoxyphenyl)urea; 1-hydroxy-3-(4-nitrophenyl)urea; 1-hydroxy-3-phenylthiourea; 1-hydroxy-3-phenylurea (also retains a substantial potency in cell culture by reducing pigment synthesis by 78%); 1-hydroxy-3-[4-(trifluoromethyl)phenyl]urea; 1-methoxy-3-(4-nitrophenyl)thiourea; 1-methoxy-3-naphthalen-2-ylthiourea; 1-methoxy-3-phenylurea; 1-[4-(benzyloxy)phenyl]-3-hydroxyurea; 1-[[tert-butyl(dimethyl)silyl]oxy]-3-phenylurea; 3-(4-bromophenyl)-1-hydroxy-1-methylurea; 3-hydroxy-1-methyl-1-phenylurea; 3-methoxy-1-methyl-1-phenylurea; hydroquinone; kojic acid; NHOH moiety is important for tyrosinase inhibition; N',N'''-benzene-1,4-diylbis(1-hydroxyurea); N-hydroxy-N-(phenylcarbamoyl)acetamide; N-phenylthiourea (PTU induces a strong inhibition of the tyrosinase activity); N-phenylurea
IC50: IC50 values for N-phenylurea, 1-(2,4-dimethoxyphenyl)-3-hydroxyurea, 1-(4-butoxyphenyl)-3-hydroxyurea, 3-(4-bromophenyl)-1-hydroxy-1-methylurea, 1-methoxy-3-phenylurea, 1-hydroxy-1-methyl-3-phenylurea, 1-hydroxy-1,3-dimethyl-3-phenylurea, 3-methoxy-1-methyl-1-phenylurea, 1-hydroxy-3-phenylthiourea, 1-methoxy-3-(4-nitrophenyl)thiourea are above 1 mM; 0.00029 mM for 1-hydroxy-3-phenylurea; 0.0018 mM for N-phenylthiourea; 0.0026 mM for 1-hydroxy-3-(4-nitrophenyl)urea; 0.0027 mM for 1-(4-bromophenyl)-3-hydroxyurea; 0.0043 mM for 1-hydroxy-3-[4-(trifluoromethyl)phenyl]urea; 0.0063 mM for 1-[4-(benzyloxy)phenyl]-3-hydroxyurea; 0.016 mM for 3-hydroxy-1-methyl-1-phenylurea; 0.026 mM for 1-methoxy-3-naphthalen-2-ylthiourea; 0.027 mM for N',N'''-benzene-1,4-diylbis(1-hydroxyurea); 0.032 mM for 1-hydroxy-3-(4-methoxyphenyl)urea; 0.037 mM for hydroquinone; 0.041 mM for 1-hydroxy-3-(4-hydroxyphenyl)urea; 0.07 mM for 1-[[tert-butyl(dimethyl)silyl]oxy]-3-phenylurea; 0.075 mM for kojic acid; 0.17 mM for N-hydroxy-N-(phenylcarbamoyl)acetamide; 0.77 mM for 1-hydroxy-1-methyl-3-(4-nitrophenyl)urea
Application: drug development (inhibitor 1-hydroxy-3-phenylurea is a promising candidate for preclinical drug development for skin hyperpigmentation application)
Names used: tyrosinase